gamma-muurolene biosynthetic gene cluster (FunBGCs FBGC00723)

Organism: Flammulina velutipes KACC42780

Genes, in cluster order
- fla10 (300 aa, +): terpene synthase Fla10

References: PMID 38606577